Pathway figure: Evidence and Mechanism of Drug–Herb Interactions Between Propolis and Pharmaceutical Drugs
Paper: An Overview of the Evidence and Mechanism of Drug–Herb Interactions Between Propolis and Pharmaceutical Drugs. Sanowar Hossain, et al. Front Pharmacol. 2022;13:876183. PMC9015648, F3

Caption: Propolis increased the cytotoxic effect of PDT through three possible mechanistic actions: 1) increased the intracellular uptake and accumulation of PDT; 2) enhanced the apoptotic signaling by regulating the pro-apoptotic and apoptotic proteins; 3) Inhibited pIKK-NFκB signaling, leading to reduced cell survival. In addition, propolis may reduce the local and systemic inflammation through the inhibition of the NF-κB pathway. Red arrows represent the action of propolis in the combination, whereas black arrows represent the action of PDT.
